MNXR200499: 4-hydroxy-3-methylbut-2-enyl diphosphate reductase

Reaction: FMNH2 + (2E)-4-hydroxy-3-methylbut-2-enyl diphosphate + 2 H(+) = dimethylallyl diphosphate + FMN + H2O
Mass and charge balanced.
EC numbers: 1.17.7.4 (4-hydroxy-3-methylbut-2-enyl diphosphate reductase)

The same reaction in each source database:
- MetaCyc RXN-24043: prenyl diphosphate + an oxidized flavodoxin + H2O <= (E)-4-hydroxy-3-methylbut-2-en-1-yl diphosphate + a reduced flavodoxin
